Organism: Homo sapiens
Source: DisGeNet, disease

Members (31):
1. CD8A, CXCL1, CXCL2, CXCL8, CYP1A1, CYP1A2, DSP, EEFSEC, ELN, EPHX1, FAM13A, FOXO3, HDAC2, HMOX1, HTR2A, IL6, MMP1, MMP14, MMP9, MTCL1, NOS2, NOS3, RAPGEF3, SERPINA1, SFTPD, SOD3, TGFB1, TNF, TNNT2, TP53, TRPV4

Category: Chronic Airflow Obstruction